nonachlor
Rodentia, Comparative Toxicogenomics Database, MeSH C001870

Interactions in context:
- nonachlor binds to and results in increased activity of NR1I2 protein (PMID 16054614)
- nonachlor binds to and results in decreased activity of NR1I3 protein (PMID 16054614)
